Moore2023 - Gloeocapsopsis dulcis model  (BioModels MODEL2303050001): Sulfur metabolism
Organism: Gloeocapsopsis dulcis
7 reactions.
The model assigns no subsystems; reactions are grouped by the KEGG pathway of their KEGG reaction, so a group may be only a fragment of its pathway.

reaction | equation | compartment | EC | gene rule | PMID
ATP:sulfate adenylyltransferase | ATP + Sulfate → PPi + APS | cytosol | 2.7.7.4 | - | -
ATP:adenylylsulfate 3'-phosphotransferase | ATP + APS → ADP + 3-phosphoadenylylsulfate + H+ | cytosol | 2.7.1.25 | - | -
adenosine 3',5'-bisphosphate,sulfite:oxidized-thioredoxin oxidoreductase (3'-phosphoadenosine-5'-phosphosulfate -forming) | 3-phosphoadenylylsulfate + trdrd → Adenosine 3-5-bisphosphate + H+ + Sulfite + trdox | cytosol | 1.8.4.8 | - | -
thiosulfate:cyanide sulfurtranserase | HCN + H2S2O3 ⇌ H+ + Sulfite + Thiocyanate | cytosol | 2.8.1.1 | - | -
L-homocysteine hydrogen-sulfide-lyase (deaminating; 2-oxobutanoate-forming) | 2-Oxobutyrate + NH3 + H2S + H+ → Homocysteine + H2O | cytosol | 4.4.1.2 | - | -
acetyl-CoA:L-serine O-acetyltransferase | Acetyl-CoA + L-Serine → CoA + O-Acetyl-L-serine | cytosol | 2.3.1.30 | - | -
O3-acetyl-L-serine:hydrogen-sulfide 2-amino-2-carboxyethyltransferase | H2S + O-Acetyl-L-serine → Acetate + L-Cysteine | cytosol | 2.5.1.65, 2.5.1.47 | - | -